Oplophorus luciferin (cpd10731) in ModelSEED biochemistry

formula C26H21N3O3, charge 0, mass 423.0; SMILES Oc1ccc(Cc2nc3c(Cc4ccccc4)nc(-c4ccc(O)cc4)cn3c2O)cc1; InChIKey LNCOEGVEEQDKGX-UHFFFAOYSA-N

Synonyms: 8-Benzyl-2-(4-hydroxybenzyl)-6-(4-hydroxyphenyl)imidazo- [1,2a]pyrazin-3(7H)-one; 8-Benzyl-2-(4-hydroxybenzyl)-6-(4-hydroxyphenyl)imidazo-[1,2a]pyrazin-3(7H)-one; 8-benzyl-2-(4-hydroxybenzyl)-6-(4-hydroxyphenyl)imidazo[1,2-a]pyrazin-3(7H)-one; Coelenterazine; coelenteramine; coelenterate luciferin; coelenterazine; coelenterazine native

KEGG C15037; MetaCyc OPLOPHORUS-LUCIFERIN; ChEBI 2311

Consumed in:
- O2 + Oplophorus luciferin <=> CO2 + Oxidized Oplophorus luciferin + hn (rxn07184, EC 1.13.12.13)
- O2 + Oplophorus luciferin <=> CO2 + hn (rxn43597, EC 1.13.12.13)
- O2 + Oplophorus luciferin <=> CO2 + Oxidized Oplophorus luciferin + Sulfur-Acceptors (rxn49347)
- O2 + 3 Ca2+ + Oplophorus luciferin + apo-[aequorin] <=> CO2 + [excited state blue fluorescent protein] (rxn49653)
- Oplophorus luciferin + apo-[aequorin] <=> apo-[aequorin]--coelenterazine (rxn53984)